# Mannose permease IID component (manZ, b1819, UniProt P69805); also called EII-M-Man, EIID-Man, PTS system mannose-specific EIID component

Organism: Escherichia coli K-12 MG1655
Location: Cell inner membrane; Single-pass membrane protein
General function: Involved in phosphoenolpyruvate-dependent sugar phosphotransferase system
Specific function: The phosphoenolpyruvate-dependent sugar phosphotransferase system (PTS), a major carbohydrate active -transport system, catalyzes the phosphorylation of incoming sugar substrates concomitant with their translocation across the cell membrane. This system is involved in mannose transport

## Reactions
Protein N(pi)-phospho-L-histidine + D-Mannose <=> Protein histidine + Mannose 6-phosphate
D-allopyranose + HPr - phosphorylated => α-D-mannose 6-phosphate + HPr
β-D-fructofuranose + HPr - phosphorylated + D-Fructose => D-tagatofuranose 6-phosphate + HPr
D-Fructose + HPr - phosphorylated => HPr + Fructose 6-phosphate
2-Deoxyglucose + HPr - phosphorylated => 2-Deoxy-D-glucose 6-phosphate + HPr
Sorbitol-6-phosphate + HPr - phosphorylated => HPr

## Metabolites
2-Deoxy-D-glucose 6-phosphate; 2-Deoxyglucose; D-allopyranose; D-Fructose; D-Glucose; D-Mannose; D-tagatofuranose 6-phosphate; Fructose 6-phosphate; Glucosamine; Glucosamine 6-phosphate; Glucose 6-phosphate; Mannose 6-phosphate; N-Acetyl-D-mannosamine 6-phosphate; N-Acetylmannosamine; Phosphoenolpyruvic acid; Pyruvic acid; Sorbitol-6-phosphate

## Gene Ontology
Component: cell part; integral to membrane; intrinsic to membrane; membrane part
Process: carbohydrate transport; establishment of localization; phosphoenolpyruvate-dependent sugar phosphotransferase system; transport

## References
PMID 9278503, PMID 15919996, PMID 2951378, PMID 16738553, PMID 8774730, PMID 9097040, PMID 7811395